Tlr7: innate immunity interactions
Curated in InnateDB. Organism: Mus musculus.

Cd14 interacts with Tlr7 (physical association). tandem affinity purification, macrophage, ascites, PMID 21078886
Smpdl3b interacts with Tlr7 (physical association). coimmunoprecipitation, epithelial cell, embryonic kidney cell line, PMID 26095358
Tlr7 interacts with Treml4 (physical association). anti bait coimmunoprecipitation, macrophage, bone marrow, PMID 25848864
Tlr7 physically associates with Tlr7 (physical association). anti tag coimmunoprecipitation, pro-B cell, peripheral blood, PMID 19451267
Unc93b1 interacts with Tlr7 (physical association). anti tag coimmunoprecipitation, pro-B cell, peripheral blood, PMID 19451267
Unc93b1 physically interacts with Tlr7 (physical interaction). anti tag coimmunoprecipitation, macrophage, ascites, PMID 17452530; coimmunoprecipitation, dendritic cell, bone marrow, PMID 17452530